Relations of Homo sapiens DPP6 in Comparative Toxicogenomics Database, through Pathway Commons
This database curates links between chemicals and genes. Its gene-to-gene pairs are inferred by rule, often only because both genes are linked to the same chemical, so the cited papers may not show a direct effect.

DPP6 is affected by 4,4'-sulfonyldiphenol [PMID 30616060, 31601247]; Arsenic [PMID 25304211]; CGP 52608 [PMID 28238834]; Resveratrol [PMID 23557933]; aflatoxin B1 [PMID 27153756]; all-trans-retinoic acid [PMID 23724009]; benzo[a]pyrene [PMID 27901495]; benzo[e]pyrene [PMID 30157460]; bisphenol A [PMID 31601247]; fulvestrant [PMID 31601247]; lead(0) [PMID 28903495]; methapyrilene [PMID 30157460]; methylmercury chloride [PMID 28001369]; nickel atom [PMID 25583101]; sodium arsenite [PMID 28589171]; trichostatin A [PMID 24935251]; valproic acid [PMID 25979313, 29154799].
DPP6 is in a complex with RORA.